Possible Homo sapiens genes, matched automatically to the figure's text: RHOA, IK, RELA, ICAM1

Caption: Regulation of thrombin-induced RelA/p65 nuclear translocation by the Rho-actin pathway. Activation of RhoA/ROCK in endothelial cells after thrombin stimulation of PAR-1 leads to two signaling events; one involves activation of IKK, and the other causes phosphorylation and thereby inactivation of cofilin-1, an actin-binding protein that promotes actin depolymerization. Activated IKK catalyzes phosphorylation and thereby degradation of IκBα to mediate the release of RelA/p65. Inactivation of cofilin results in dynamic reorganization of the actin cytoskeleton. These events mediate the interaction of the released RelA/p65 with actin, and this interaction in turn promotes, by an undetermined mechanism, the nuclear import of RelA/p65. The nuclear RelA/p65 binds to the promoter and induces the expression of target genes such as ICAM-1.
Paper: Blocking NF-κB. Arshad Rahman, et al. Proc Am Thorac Soc. 2011 Nov 1;8(6):497-503. PMC3359076, F5
Pathway figure: Regulation of thrombin-induced RelA/p65 nuclear translocation by the Rho-actin pathway
